Pathway: lipoprotein biosynthesis (diacylglyceryl transfer)
Organism: Cronobacter sakazakii (strain ATCC BAA-894) (Enterobacter sakazakii)

Class: Protein modification

Member: Phosphatidylglycerol--prolipoprotein diacylglyceryl transferase, gene lgt (ESA_00481), UniProt A7MR30, EC 2.5.1.145
  L-cysteinyl-[prolipoprotein] + a 1,2-diacyl-sn-glycero-3-phospho-(1'-sn-glycerol) = an S-1,2-diacyl-sn-glyceryl-L-cysteinyl-[prolipoprotein] + sn-glycerol 1-phosphate + H(+) [RHEA:56712]
  Location: Cell inner membrane; Multi-pass membrane protein
  Evidence for the pathway: by sequence model
